Target: RBPJ
Organism: Homo sapiens
Identifier: Q06330
Protein name: Recombining binding protein suppressor of hairless

Regulation collected from pathway and interaction resources:
NOTCH1 (Neurogenic locus notch homolog protein 1) activates RBPJ [BioGRID, Cui2007, DIP, ELM, HINT, HPRD, IntAct, Lit-BM-17, NetPath, SIGNOR, SPIKE, SignaLink3, Wang; PMID 11511084, 12644465, 22143792, 30967258, 33010171, 17284587, 19907488, 22325781, 16530045, 20028974, 10713164, 16530044, 17573339, 20972443, 21475249, 23022380, 26496610, 31690634, 33961781, 9111040, 10637481, 8749394, 11390662, 11997524, 17526737, 17636029, 19800882, 21820430, 22100894, 23103515, 25609649, 26033182, 26186194, 12370315, 19165418, 16713569, 18988627, 21071413, 23331499, 9032325]
MAML1 (Mastermind-like protein 1) activates RBPJ [HINT, HPRD, Lit-BM-17, NetPath, SIGNOR, SPIKE, Wang; PMID 12370315, 16530044, 17284587, 19907488, 20972443, 21475249, 22325781, 23022380, 26496610, 33961781, 11997524, 25609649, 26186194, 12644465, 11101851, 16921404, 17145710]
NOTCH2 (Neurogenic locus notch homolog protein 2) activates RBPJ [BioGRID, Cui2007, HINT, HPRD, Lit-BM-17, NetPath, SPIKE, SignaLink3, Wang; PMID 9032325, 26496610, 33961781, 25609649, 26186194, 11518718, 12370315, 23331499]
NCOR2 (Nuclear receptor corepressor 2) inhibits RBPJ [BioGRID, CancerCellMap, Cui2007, HINT, HPRD, IntAct, Lit-BM-17, NetPath, SPIKE, Wang; PMID 11509665, 9694793, 10713164, 11404076, 21475249, 17145710, 18391971]
NOTCH3 (Neurogenic locus notch homolog protein 3) activates RBPJ [Cui2007, HINT, HPRD, NetPath, SIGNOR, SPIKE, SignaLink3, Wang; PMID 25356737, 33961781, 11404076, 11518718, 12370315, 23331499]
SPEN (Msx2-interacting protein) inhibits RBPJ [BioGRID, CancerCellMap, Cui2007, HINT, HPRD, IntAct, NetPath, SIGNOR, SPIKE, Wang; PMID 12374742, 12594956, 21102556, 33961781, 16713569]
FHL1 (Four and a half LIM domains protein 1) inhibits RBPJ [BioGRID, Cui2007, HPRD, NetPath, SIGNOR, Wang; PMID 24952875, 15710417, 14999091, 9418910]
NOTCH4 (Neurogenic locus notch homolog protein 4) activates RBPJ [Cui2007, HPRD, NetPath, SPIKE, SignaLink3, Wang; PMID 11518718, 12370315, 14701863, 23331499]
SNW1 (SNW domain-containing protein 1) activates RBPJ [CancerCellMap, Cui2007, HINT, HPRD, KEGG-MEDICUS, Lit-BM-17, NetPath, SPIKE, SignaLink3, Wang; PMID 10713164, 10644367, 17145710, 23331499]
BHLHE41 (Class E basic helix-loop-helix protein 41) activates RBPJ [SignaLink3; PMID 12374742, 23331499]
HES1 (Transcription factor HES-1) inhibits RBPJ [BioGRID, SIGNOR; PMID 19866488, 16682003]
LTC4S (Leukotriene C4 synthase) activates RBPJ [SignaLink3; PMID 18758483, 23331499]
NCOR1 (Nuclear receptor corepressor 1) inhibits RBPJ [CancerCellMap, Cui2007, HPRD, NetPath, SPIKE, Wang; PMID 9694793, 18391971]
RITA1 (RBPJ-interacting and tubulin-associated protein 1) inhibits RBPJ [IntAct, Lit-BM-17, SIGNOR; PMID 21102556, 25609649]
CIR1 (Corepressor of RBPJ and splicing regulator) inhibits RBPJ [CancerCellMap, Cui2007, HPRD, NetPath, SPIKE, Wang; PMID 9874765]
DVL2 (Segment polarity protein dishevelled homolog DVL-2) inhibits RBPJ [SIGNOR; PMID 23132247]
FOXC1 (Forkhead box protein C1) activates RBPJ [SIGNOR; PMID 21871448]
HDAC1 (Histone deacetylase 1) inhibits RBPJ [HPRD, NetPath, Wang; PMID 9694793]
HEY1 (Hairy/enhancer-of-split related with YRPW motif protein 1) inhibits RBPJ [SIGNOR; PMID 16682003]
KAT2B (Histone acetyltransferase KAT2B) activates RBPJ [HPRD, Lit-BM-17, Wang; PMID 10747963]
MAML2 (Mastermind-like protein 2) activates RBPJ [Cui2007, NetPath, Wang; PMID 12370315]
MAML3 (Mastermind-like protein 3) activates RBPJ [NetPath, Wang; PMID 12370315]
MAPK14 (Mitogen-activated protein kinase 14) inhibits RBPJ [PhosphoSite, SIGNOR, iPTMnet; PMID 22302987]
MAPK8IP1 (C-Jun-amino-terminal kinase-interacting protein 1) inhibits RBPJ [SIGNOR; PMID 20508646]
Signalling regulators without a cited paper, each activates RBPJ: CREBBP, EP300, KAT2A [Wang]
Signalling regulators without a cited paper, each inhibits RBPJ: CTBP1, CTBP2, HDAC2 [Wang]
SOX2 (Transcription factor SOX-2) induces transcription of RBPJ [PAZAR, Pavlidis2021, ReMap, DoRothEA confidence B; PMID 21532573]
hsa-miR-590 targets the mRNA of RBPJ [miRTarBase; PMID 33389283]
Phosphorylation at Thr339 by MAPK14 [PhosphoSite, SIGNOR; PMID 22302987]
Binding partners, no direction known: ATXN1 [IntAct, Lit-BM-17; PMID 21475249]; ATXN1L [IntAct, Lit-BM-17; PMID 21475249]; FBXO42 [HINT, IntAct; PMID 33961781, 36129980, 25609649]; NCOA2 [Cui2007, Wang]; RBPJ [HINT, NetPath; PMID 31690634, 10713164, 12370315, 12374742, 12644465, 9694793]; SND1 [BioGRID, HINT, HPRD, Lit-BM-17; PMID 9874765, 10644367, 7651391]; TP53 [DIP, IntAct; PMID 26302407]

Intercellular roles and location: intracellular
NetPath pathways: Notch
SignaLink pathways: Notch